MNXR172117: pterin deaminase

Reaction: Pterin-6-carboxylate + H2O = NH4(+) + 2,4-Dihydroxy-6-carboxypteridine
Not balanced or not checked.
Compounds:
- Pterin-6-carboxylate (MNXM1099649; sabiorkM:30031)
- H2O (WATER; mnx:WATER), H2O, charge 0, SMILES [H]O[H]
- NH4(+) (MNXM729302; chebi:28938), H4N, charge 1, SMILES [H][N+]([H])([H])[H]
- 2,4-Dihydroxy-6-carboxypteridine (MNXM819669; sabiorkM:30030), C7H4N4O4, charge 0, SMILES O=C(O)C1=CN=C2N=C(O)N=C(O)C2=N1
EC numbers: 3.5.4.11 (pterin deaminase)

The same reaction in each source database:
- SABIO-RK 14221: H2O + Pterin-6-carboxylate = NH3 + 2,4-Dihydroxy-6-carboxypteridine
